Receptor: MED14
Organism: Homo sapiens
Protein name: Mediator of RNA polymerase II transcription subunit 14

Ligands in cell-cell communication lists:
1. CLCF1 (Cardiotrophin-like cytokine factor 1): listed by Qiao 2014